MNXR152855: aconitase, mitochondrial

Reaction: (2S,3R)-3-hydroxybutane-1,2,3-tricarboxylate (MNXM1104204) = (2R,3S)-2-methylcitrate(3-) (MNXM1108543)
Mass and charge balanced.
Compounds:
- (2S,3R)-3-hydroxybutane-1,2,3-tricarboxylate (MNXM1104204; chebi:57429), C7H7O7, charge -3, SMILES C[C@](O)(C(=O)[O-])[C@H](CC(=O)[O-])C(=O)[O-]
- (2R,3S)-2-methylcitrate(3-) (MNXM1108543; chebi:10860), C7H7O7, charge -3, SMILES C[C@H](C(=O)[O-])[C@](O)(CC(=O)[O-])C(=O)[O-]

The same reaction in each source database:
- ModelSEED rxn05745 (aconitase, mitochondrial; ACONT3m; Methyl-cis-aconitase; aconitase): 2-Methylcitrate = Methylisocitrate
